Reaction: [thioredoxin]-dithiol (MNXM1090213) + a hydroperoxide (MNXM3335) = [thioredoxin]-disulfide (MNXM1090214) + an alcohol + H2O (WATER)
Not balanced or not checked.
Compounds:
- [thioredoxin]-dithiol (MNXM1090213; rheaG:10698)
- a hydroperoxide (MNXM3335; chebi:35924), H4O2*, charge 0, SMILES [H]OO[*]([H])([H])[H]
- [thioredoxin]-disulfide (MNXM1090214; rheaG:10700)
- an alcohol (named as in the source reaction)
- H2O (WATER; mnx:WATER), H2O, charge 0, SMILES [H]O[H]

The same reaction in each source database:
- Rhea: a hydroperoxide + [thioredoxin]-dithiol = an alcohol + [thioredoxin]-disulfide + H2O

Names: thioredoxin-dependent peroxiredoxin
EC numbers: 1.11.1.24 (thioredoxin-dependent peroxiredoxin)
Source identifiers: Rhea 62620
MetaNetX MNXR171840
